Pathway: methanogenesis from CO(2)
Organism: Methanosarcina barkeri (strain Fusaro / DSM 804)

Class: One-carbon metabolism

Sub-pathway: 5,10-methenyl-5,6,7,8-tetrahydromethanopterin from CO(2)
Step 1 of 3: Molybdenum-containing formylmethanofuran dehydrogenase 1 subunit C, gene fmdC (Mbar_A1290), UniProt Q48943, EC 1.2.7.12
  N-formylmethanofuran + 2 oxidized [2Fe-2S]-[ferredoxin] + H2O = methanofuran + 2 reduced [2Fe-2S]-[ferredoxin] + CO2 + H(+) [RHEA:19841] PMID:8125106
  Regulation: Inactivated by cyanide.
  Function: Catalyzes the reversible oxidation of CO(2) and methanofuran (MFR) to N-formylmethanofuran (CHO-MFR). Can use N-furfurylformamide, formamide, N-methylformamide, and formate as substrates. This enzyme is oxygen-labile.
Step 2 of 3: Formylmethanofuran--tetrahydromethanopterin formyltransferase, gene ftr (Mbar_A0980), UniProt P55301, EC 2.3.1.101
  N-formylmethanofuran + 5,6,7,8-tetrahydromethanopterin + H(+) = N(5)-formyl-5,6,7,8-tetrahydromethanopterin + methanofuran [RHEA:18061]
  Location: Cytoplasm
  Evidence for the pathway: by sequence model
Step 3 of 3: Methenyltetrahydromethanopterin cyclohydrolase, gene mch (Mbar_A2233), UniProt P94919, EC 3.5.4.27
  5,10-methenyl-5,6,7,8-tetrahydromethanopterin + H2O = N(5)-formyl-5,6,7,8-tetrahydromethanopterin + H(+) [RHEA:19053]
  Location: Cytoplasm
  Function: Catalyzes the reversible interconversion of 5-formyl-H(4)MPT to methenyl-H(4)MPT(+).

Sub-pathway: methyl-coenzyme M from 5,10-methylene-5,6,7,8-tetrahydromethanopterin
Step 1 of 2: 5,10-methylenetetrahydromethanopterin reductase, gene mer (Mbar_A0254), UniProt Q46FV4, EC 1.5.98.2
  5-methyl-5,6,7,8-tetrahydromethanopterin + oxidized coenzyme F420-(gamma-L-Glu)(n) + H(+) = 5,10-methylenetetrahydromethanopterin + reduced coenzyme F420-(gamma-L-Glu)(n) [RHEA:21144]
  Location: Cytoplasm
  Evidence for the pathway: by sequence model
Step 2 of 2: Tetrahydromethanopterin S-methyltransferase subunit A, gene mtrA (Mbar_A1258), UniProt Q9Y8K4, EC 7.2.1.4
  5-methyl-5,6,7,8-tetrahydromethanopterin + coenzyme M + 2 Na(+)(in) = 5,6,7,8-tetrahydromethanopterin + methyl-coenzyme M + 2 Na(+)(out) [RHEA:53492]
  Cofactors: 5-hydroxybenzimidazolylcob(I)amide
  Location: Cell membrane; Single-pass membrane protein
  Evidence for the pathway: by sequence model
Step 2 of 2: Tetrahydromethanopterin S-methyltransferase subunit B, gene mtrB (Mbar_A1259), UniProt Q9Y8K3, EC 7.2.1.4
  5-methyl-5,6,7,8-tetrahydromethanopterin + coenzyme M + 2 Na(+)(in) = 5,6,7,8-tetrahydromethanopterin + methyl-coenzyme M + 2 Na(+)(out) [RHEA:53492]
  Location: Cell membrane; Single-pass membrane protein
  Function: Part of a complex that catalyzes the formation of methyl-coenzyme M and tetrahydromethanopterin from coenzyme M and methyl-tetrahydromethanopterin. This is an energy-conserving, sodium-ion translocating step.
  Evidence for the pathway: by sequence model
Step 2 of 2: Tetrahydromethanopterin S-methyltransferase subunit C, gene mtrC (Mbar_A1260), UniProt Q9Y8K2, EC 7.2.1.4
  5-methyl-5,6,7,8-tetrahydromethanopterin + coenzyme M + 2 Na(+)(in) = 5,6,7,8-tetrahydromethanopterin + methyl-coenzyme M + 2 Na(+)(out) [RHEA:53492]
  Location: Cell membrane; Multi-pass membrane protein
  Evidence for the pathway: by sequence model
Step 2 of 2: Tetrahydromethanopterin S-methyltransferase subunit D, gene mtrD (Mbar_A1261), UniProt Q9Y8K1, EC 7.2.1.4
  5-methyl-5,6,7,8-tetrahydromethanopterin + coenzyme M + 2 Na(+)(in) = 5,6,7,8-tetrahydromethanopterin + methyl-coenzyme M + 2 Na(+)(out) [RHEA:53492]
  Location: Cell membrane; Multi-pass membrane protein
  Function: Part of a complex that catalyzes the formation of methyl-coenzyme M and tetrahydromethanopterin from coenzyme M and methyl-tetrahydromethanopterin. This is an energy-conserving, sodium-ion translocating step.
  Evidence for the pathway: by sequence model
Step 2 of 2: Tetrahydromethanopterin S-methyltransferase subunit E, gene mtrE (Mbar_A1262), UniProt Q9Y8K0, EC 7.2.1.4
  5-methyl-5,6,7,8-tetrahydromethanopterin + coenzyme M + 2 Na(+)(in) = 5,6,7,8-tetrahydromethanopterin + methyl-coenzyme M + 2 Na(+)(out) [RHEA:53492]
  Location: Cell membrane; Multi-pass membrane protein
  Evidence for the pathway: by sequence model
Step 2 of 2: Tetrahydromethanopterin S-methyltransferase subunit F, gene mtrF (Mbar_A1257), UniProt Q9Y8K5, EC 7.2.1.4
  5-methyl-5,6,7,8-tetrahydromethanopterin + coenzyme M + 2 Na(+)(in) = 5,6,7,8-tetrahydromethanopterin + methyl-coenzyme M + 2 Na(+)(out) [RHEA:53492]
  Location: Cell membrane; Single-pass membrane protein
  Function: Part of a complex that catalyzes the formation of methyl-coenzyme M and tetrahydromethanopterin from coenzyme M and methyl-tetrahydromethanopterin. This is an energy-conserving, sodium-ion translocating step.
  Evidence for the pathway: by sequence model
Step 2 of 2: Tetrahydromethanopterin S-methyltransferase subunit G, gene mtrG (Mbar_A1256), UniProt Q9Y8K6, EC 7.2.1.4
  5-methyl-5,6,7,8-tetrahydromethanopterin + coenzyme M + 2 Na(+)(in) = 5,6,7,8-tetrahydromethanopterin + methyl-coenzyme M + 2 Na(+)(out) [RHEA:53492]
  Location: Cell membrane; Single-pass membrane protein
  Function: Part of a complex that catalyzes the formation of methyl-coenzyme M and tetrahydromethanopterin from coenzyme M and methyl-tetrahydromethanopterin. This is an energy-conserving, sodium-ion translocating step.
  Evidence for the pathway: by sequence model
Step 2 of 2: Tetrahydromethanopterin S-methyltransferase subunit H, gene mtrH (Mbar_A1255), UniProt O93716, EC 7.2.1.4
  5-methyl-5,6,7,8-tetrahydromethanopterin + coenzyme M + 2 Na(+)(in) = 5,6,7,8-tetrahydromethanopterin + methyl-coenzyme M + 2 Na(+)(out) [RHEA:53492]
  Function: Part of a complex that catalyzes the formation of methyl-coenzyme M and tetrahydromethanopterin from coenzyme M and methyl-tetrahydromethanopterin. This is an energy-conserving, sodium-ion translocating step. MtrH catalyzes the transfer of the methyl group from methyl-tetrahydromethanopterin to the corrinoid prosthetic group of MtrA.
  Evidence for the pathway: by sequence model
